# Risk Category of Japanese OTC Drugs (part 2 of 3)
KEGG BRITE hierarchy br08312

Second-class OTC drugs:
    D06725 Calumba (JP19)
  Condurango
    D04383 Condurango fluidextract (JP19)
    D06726 Condurango (JP19)
  Bupleurum root
    D06727 Bupleurum root (JP19)
  Asiasarum root
    D06728 Asiasarum root (JP19)
  Physalis alkekengi (Chinese lantern) root
  Rehmannia root
    D06736 Rehmannia root (JP19)
  Aster root
    D09138 Aster root (Non-JPS)
  Lycium bark
    D06737 Lycium bark (JP19)
  Magnetite
    D09142 Magnetite
  Tribulus fruit
    D06738 Tribulus fruit (JP19)
  Civet
    D12027 Civet
    C17815 Civetol
  Grilled licorice
    D04365 Glycyrrhiza (JP19)
  Hymenanthes leaf
    D09484 Rhododendron leaf
  Musk
    D09143 Musk
  Cnidium monnieri fruit
    D06740 Cnidium monnieri fruit (JP19)
  Chorionic villi hydrolysate
    D08823 Placenta extract
    D08252 Placenta hydrolysate
  Trachycarpus fortunei fruit
  Acorus calamus root
    D09151 Acorus gramineus rhizome (Non-JPS)
  Cimicifuga rhizome
    D06745 Cimicifuga rhizome (JP19)
  Hemolingual
    D08825 Hemolingual
  Hypericum herb
    D09224 Hypericum herb
  Earthworm
    D09145 Earthworm (Non-JPS)
  Magnolia flower
    D06746 Magnolia flower (JP19)
  Gentian macrophylla root
    D10233 Gentiana macrophylla root (Non-JPS)
  Agarwood
    D10234 Agarwood (Non-JPS)
  Saussurea root
    D06795 Saussurea root (JP19)
  Menyanthes trifoliata (bog-bean) leaf
  Rosskastanien
    D08738 Rosskastanien extract
    D12028 Horse chestnut
  Zeolite
    C19576 Zeolites
  Pyrrosia leaf
    D09150 Pyrrosia leaf
  Lycoris radiata (red spider lily)
    D12044 Lycoris radiata bulb
  Sweetflag rhizome
    D09151 Acorus gramineus rhizome (Non-JPS)
  Gypsum
    D01728 Gypsum (JP19)
    D06820 Exsiccated gypsum (JP19)
  Dendrobium
    D09152 Dendrobium
  Elder
    D09153 Elder
  Elder leaf
  Cnidium rhizome
    D06748 Cnidium rhizome (JP19)
  Peucedani radix
    D06905 Peucedanum root (JP19)
  Nuphar rhizome
    D06749 Nuphar rhizome (JP19)
  Toad venom
    D06750 Toad venom (JP19)
  Madder root
    D09154 Madder root
  Senna
    D04395 Senna (USP)
    D06751 Senna leaf (JP19)
  Senna pods
    D09549 Senna pods (Non-JPS)
  Inula flower
    D09155 Inula flower
  Curculigo rhizome
    D09194 Curculigo rhizome
  Toosendan fruit
    D10236 Melia fruit (Non-JPS)
  Viscum stem
    D09240 Viscum stem
  Xanthium fruit
    D09241 Xanthium fruit
  Atractylodes lancea rhizome
    D06752 Atractylodes lancea rhizome (JP19)
  Sappan wood
    D06754 Sappan wood (JP19)
  Rhubarb
    D06756 Rhubarb (JP19)
  Hematite
    D09225 Hematite
  Placenta
  Placenta hydrolysate
    D08252 Placenta hydrolysate
  Areca peel
    D09184 Areca pericarp (Non-JPS)
  Alisma rhizome
    D06759 Alisma rhizome (JP19)
  Datura
    D12029 Thorn apple leaf
  Salvia root
    D09158 Salvia miltiorrhiza root (JP19)
  Uncaria hook
    D06762 Uncaria hook (JP19)
  Polyporus sclerotium
    D06763 Polyporus sclerotium (JP19)
  Iron powder
    C00023 Iron
  Arisaematis tuber
    D06908 Arisaema tuber (Non-JPS)
  Gastrodia tuber
    D06765 Gastrodia tuber (JP19)
  Asparagus tuber
    D06766 Asparagus tuber (JP19)
  Codonopsis root
    D09166 Codonopsis root (JP19)
  Peach kernel
    D06769 Peach kernel (JP19)
  Araliae cardatae rhizoma
    D06909 Aralia rhizome (JP19)
    D09550 Angelica pubescens root (Non-JPS)
  Ipecac
    D03868 Ipecac (JP19/USP)
  Dodder seed
    D09169 Dodder seed
  Inula root
    D09227 Inula root
  Nandina
  Fritillaria bulb
    D06774 Fritillaria bulb (JP19)
  Dictamnus root bark
    D09171 Dictamnus root bark
  Morinda root
    D09172 Morinda root
  Psoralea seed
    D09230 Psoralea seed
  Musa basjoo (banana) root
  Oak bark
    D06912 Quercus bark (JP19)
  Pinellia tuber
    D06778 Pinellia tuber (JP19)
  Chinese lobelia
    D09173 Chinese lobelia
  Castor oil
    D06462 Castor oil (JP19/USP)
  Stiff silkworm
    D09176 Stiff silkworm (Non-JPS)
  Angelica dahurica root
    D06779 Angelica dahurica root (JP19)
  Atractylodes rhizome
    D06780 Atractylodes rhizome (JP19)
  Sandalwood
    D09177 Sandalwood
  Areca
    D06782 Areca (JP19)
  Raspberry
    D09179 Raspberry
  Poria sclerotium
    D06783 Poria sclerotium (JP19)
  Aconitum carmichael daughter root
    D06784 Processed aconite root (JP19)
  Japanese wisteria swelling
  Boneset
    D09180 Boneset
  Frangula bark
  Bearberry
    D06684 Bearberry leaf (JP19)
    D06809 Uva ursi fluidextract (JP19)
  Belladonna
    D03224 Belladonna root (JP19)
    D03069 Belladonna (USP)
    D03223 Belladonna leaf (USP)
  Sinomenium stem
    D06785 Sinomenium stem (JP19)
  Saposhnikovia root
    D06787 Saposhnikovia root (JP19)
  Moutan bark
    D06788 Moutan bark (JP19)
  Potentilla
    D09475 Potentilla discolor herb
  Nux vomica
    D04381 Nux vomica (JP19)
    D06494 Nux vomica tincture (JP19)
    D06873 Nux vomica extract (JP19)
  Ephedra herb
    D06791 Ephedra herb (JP19)
  Digenea
    D06792 Digenea (JP19)
  Shrub chaste tree fruit
    D09191 Shrub chaste tree fruit (Non-JPS)
  Oyster plant
  Melilot
    D04668 Melilot extract (Non-JPS)
    D10769 Melilot (Non-JPS)
  Akebia stem
    D06794 Akebia stem (JP19)
  Myrrh
    D08948 Myrrh (USP)
  Blackberry lily root
    D09183 Blackberry lily root
  Leonuri herba
    D06913 Leonurus herb (JP19)
  Lamprey
  Jalapa
  Jalapa fat
  Liver leaf
  Tremolite
    D09254 Tremolite
  Lactosan
  Japanese gentian
    D06800 Japanese gentian (JP19)
  Forsythia fruit
    D04674 Forsythia fruit (JP19)
  Nelumbo stem
  Cervus male sex organ
    D09232 Cervus male sex organ
  Cervus male sex organ
    D09232 Cervus male sex organ
  Male donkey sex organ
  Magnolia bark
    D06720 Magnolia bark (JP19)
  Valeriana rhizoma
    D09203 Valerian rhizome
TCM formulas
  Anchusan
    D06915 Anchusan
  Anchusankabukuryo
    D10054 Anchusankabukuryo
  Ifuto
    D09039 Ifuto
  Ireito
    D06916 Ireito
  Inchinkoto
    D06917 Inchinkoto
  Inchingoreisan
    D06918 Inchingoreisan
  Uyakujunkisan
    D12067 Uyakujunkisan
  Ureitsukisan
    D12068 Ureitsukisan
  Unkeito
    D06919 Unkeito
  Unseiin
    D06920 Unseiin extract (JP19)
  Untanto
    D09042 Untanto
  Eppikajutsuto
    D06921 Eppikajutsuto
  Eppikajutsubuto
    D12069 Eppikajutsubuto
  En'nenhangeto
    D09047 En'nenhangeto
  Ogikeishigomotsuto
    D12070 Ogikeishigomotsuto
  Ogikenchuto
    D06922 Ogikenchuto
  Ogonto
    D06923 Ogonto
  Oshosan
    D09050 Oshosan
  Oren'akyoto
    D09051 Oren'akyoto
  Orengedokuto
    D06924 Orengedokuto extract (JP19)
  Orento
    D06925 Orento
  Otsujito
    D06926 Otsujito extract (JP19)
  Otsujitokyodaio
    D10035 Otsujitokyodaio
  Kaikyushokushoto
    D12071 Kaikyushokushoto
  Kairosan
    D10036 Kairosan
  Kagenryokakusan (Asada)
    D12072 Kagenryokakusan-Asada
  Kagenryokakusan (Kyoteiken)
    D12073 Kagenryokakusan-Kyoteiken
  Kashokuyohito
    D09052 Kashokuyohito
  Kakkoshokisan
    D09054 Kakkoshokisan
  Kakkon'oren'ogonto
    D09055 Kakkon'oren'ogonto
  Kakkonkokato
    D09056 Kakkonkokato
  Kakkonto extract
    D06698 Kakkonto extract (JP19)
  Kakkontokasenkyushin'i
    D06928 Kakkontokasenkyushin'i extract (JP19)
  Kamiuntanto
    D09057 Kamiuntanto
  Kamikihito
    D06929 Kamikihito extract (JP19)
  Kamigedokuto
    D09058 Kamigedokuto
  Kamishimotsuto
    D10037 Kamishimotsuto
  Kamishoyosan extract
    D06700 Kamishoyosan extract (JP19)
  Kamishoyosankasenkyujio
    D09059 Kamishoyosangoshimotsuto
  Kamiheiisan
    D09060 Kamiheiisan
  Karogaihakuto
    D12074 Karougaihakuto
  Karogaihakuhakushuto
    D12075 Karogaihakuhakushuto
  Kankyoninjinhangegan
    D09061 Kankyoninjinhangegan
  Kanzokankyoto
    D12076 Kanzokankyoto
  Kanzoshashinto
    D09062 Kanzoshashinto
  Kanzoto
    D06930 Kanzoto
  Kanzobushito
    D12077 Kanzobushito
  Kambakutaisoto
    D06931 Kambakutaisoto
  Kanroin
    D10303 Kanroin
  Kigikenchuto
    D09063 Kigikenchuto
  Kikyoto
    D06933 Kikyoto
  Kishukunichinto
    D10038 Kishukunichinto
  Kihito
    D06934 Kihito
  Kyukikyogaito
    D06935 Kyukikyogaito
  Kyukichoketsuin
    D06936 Kyukichoketsuin
  Kyukichoketsuindaiichikagen
    D09064 Kyukichoketsuindaiichikagen
  Kyoseihatekigan
    D09065 Kyoseihatekigan
  Kyososan
    D09066 Kyososan
  Kujinto
    D09067 Kujinto
  Kufugedokusan
    D09068 Kufugedokusan
  Kumibinroto
    D06937 Kumibinroto
  Keigairengyoto
    D06938 Keigairengyoto
  Keikangan
    D09069 Keikangan
  Keikyososooshinbuto
    D12078 Keikyososooshinbuto
  Keishieppito
    D12079 Keishieppito
  Keishikaogito
    D06939 Keishikaogito
  Keishikakakkonto
    D06940 Keishikakakkonto
  Keishikakobokukyoninto
    D06941 Keishikakobokukyoninto
  Keishikashakuyakushokyoninjinto
    D09070 Keishikashakuyakushokyoninjinto
  Keishikashakuyakudaioto
    D06942 Keishikashakuyakudaioto
  Keishikashakuyakuto
    D06943 Keishikashakuyakuto
  Keishikajutsubuto
    D06944 Keishikajutsubuto
  Keishikaryukotsuboreito
    D06945 Keishikaryukotsuboreito
  Keishikaryojutsubuto
    D06946 Keishikaryojutsubuto
  Keishishakuyakuchimoto
    D06951 Keishakuchimoto
  Keishito
    D06947 Keishito
  Keishinieppiichito
    D12080 Keishinieppiitto
  Keishinieppiichitokajutsubu
    D12081 Keishinieppiichitokajutsubu
  Keishininjinto
    D06948 Keishininjinto
  Keishibukuryogan
    D06949 Keishibukuryogan extract (JP19)
  Keishibukuryogankayokuinin
    D06950 Keishibukuryogankayokuinin
  Keihito
    D06952 Keihito
  Keibohaidokusan
    D09095 Keibohaidokusan
  Keimakakuhanto
    D06953 Keimakakuhanto
  Keimeisankabukuryo
    D09096 Keimeisankabukuryo
  Gedaishimotsutokami
    D12082 Gedaishimotsutokami
  Kenchuto
    D09097 Kenchuto
  Kojito
    D09098 Kojito
  Koshaheiisan
    D09099 Koshaheiisan
  Koshayoito
    D09100 Koshayoito
  Kosharikkunshito
    D09101 Kosharikkunshito
  Kososan
    D06954 Kososan
  Kobokushokyohangeninjinkanzoto
    D09102 Kobokushokyohangeninjinkanzoto
  Kogikujiogan
    D10039 Kogikujiogan
  Gokoto
    D06955 Gokoto
  Goshitsusan
    D09103 Goshitsusan
  Goshakusan
    D06956 Goshakusan
  Goshajinkigan
    D06957 Goshajinkigan extract (JP19)
  Goshuyuto
    D06958 Goshuyuto extract (JP19)
  Gomotsugedokusan
    D09104 Gomotsugedokusan
  Gorinsan
    D06959 Gorinsan
  Goreisan
    D06960 Goreisan extract (JP19)
  Saikatsugekito
    D12083 Saikatsugekito
  Saikatsutokasenkyushin'i
    D12084 Saikatsutokasenkyushin'i
  Saikanto
    D06961 Saikanto
  Saikyohangeto
    D12085 Saikyohangeto
  Saikokaryukotsuboreito
    D06962 Saikokaryukotsuboreito
  Saikokikitsuto
    D12086 Saikokikitsuto
  Saikokeishikankyoto
    D06963 Saikokeishikankyoto extract (JP19)
  Saikokeishito
    D06964 Saikokeishito extract (JP19)
  Saikoseikanto
    D06965 Saikoseikanto
  Saikosokanto
    D10040 Saikosokanto
  Saishakurikkunshito
    D09105 Saishakurikkunshito
  Sisoin
    D10041 Saisoin
  Saibokuto
    D06966 Saibokuto extract (JP19)
  Saireito extract
    D06729 Saireito extract (JP19)
  Satotsuko
    D09106 Satotsuko
  San'osan
    D06967 San'oshashinto
  San'oshashinto
    D06967 San'oshashinto
  Sansoninto
    D06968 Sansoninto
  Sammotsuogonto
    D06969 Sammotsuogonto
  Jiinkokato
    D06970 Jiinkokato
  Jiinshihoto
    D06971 Jiinshihoto
  Shiunkou
    D06972 Shiunkou
  Shigyakukaninjinto
    D12087 Shigyakukaninjinto
  Shigyakusan
    D06973 Shigyakusan
  Shigyakuto
    D09199 Shigyakuto
  Shikunshito
    D06974 Shikunshito
  Jiketsujunchoto
    D09107 Jiketsujunchoto
  Shikonboreito
    D12088 Shikonboreito
  Shishishito
    D12089 Shishishito
  Shishihakuhito
    D06975 Shishihakuhito
  Jijintsujito
    D12090 Jijintsujito
  Jijinmeimokuto
    D12091 Jijinmeimokuto
  Shichimotsukokato
    D06976 Shichimotsukokato
  Shiteito
    D09109 Shiteito
  Shimotsuto
    D06977 Shimotsuto
  Shakanzoto
    D06978 Shakanzoto
  Shakuyakukanzoto
    D06979 Shakuyakukanzoto extract (JP19)
  Shakuyakukannzobushito
    D06980 Shakuyakukanzobushito
  Shakosaito
    D09110 Shakosaito
  Jashoshito
    D09111 Jashoshito
  Juzentaihoto
    D06981 Juzentaihoto extract (JP19)
  Jumihaidokuto
    D06982 Jumihaidokuto
  Junchoto
    D06983 Junchoto
  Jogan'ippo
    D09112 Jogan'ippo
  Shokyoshashinto
    D09113 Shokyoshashinto
  Shokenchuto
    D06984 Shokenchuto
  Shosaikoto
    D06985 Shosaikoto extract (JP19)
  Shosaikotokakikyosekko
    D06986 Shosaikotokakikyosekko
  Shojokito
    D09119 Shojokito
  Shoseiryuto
    D06987 Shoseiryuto extract (JP19)
  Shoseiryutokakyouninsekko
    D09121 Shoseiryutogomakyokansekito
  Shoseiryutokasekko
    D09120 Shoseiryutokasekko
  shozokumeito
    D12092 Shozokumeito
  Shobaito
    D09118 Shobaito
  Shohangekabukuryoto
    D06988 Shohangekabukuryoto
  Shofusan
    D06989 Shofusan
  Shomakakkonto
    D06990 Shomakakkonto
  Shoyosan
    D09075 Hachimishoyosan
    D09117 Shoyosan
  Shireito
    D06991 Shireito
  Shin'iseihaito
    D06992 Shin'iseihaito extract (JP19)
  Jingyokyokatsuto
    D09115 Jingyokyokatsuto
  Jingyobofuto
    D09114 Jingyobofuto
  Shinsentaitsuko
    D10523 Shinsentaitsuko
  Jinsoin
    D06993 Jinsoin
  Shimpito
    D06994 Shimpito
  Shimbuto
    D06995 Shimbuto extract (JP19)
  Jinreibyakujutsusan
    D09094 Jinryobyakujutsusan
  Seikiankaito
    D09093 Seikiankaito
  Seishitsukatanto
    D09092 Seishitsuketanto
  Seijokentsuto
    D09091 Seijokentsuto
  Seijobofuto
    D06996 Seijobofuto
  Seishoekkito
    D06997 Seishoekkito
  Seishinrenshiin
    D06998 Seishinrenshiin
  Seinetsuhokito
    D12093 Seinetsuhokito
  Seinetsuhoketsuto
    D12094 Seinetsuhoketsuto
  Seihaito
    D06999 Seihaito
  Sesshoin
    D09090 Sesshoin
  Senkanmeimokuto
    D12095 Senkanmeimokuto
  Senkyuchachosan
    D07000 Senkyuchachosan
  Senkinkeimeisan
    D09089 Senkinkeimeisan
  Senkin'naitakusan
    D12096 Senkin'naitakusan
  Zenshikunshito
    D12097 Zenshikunshito
  Senshibyakujutsusan
    D09088 Senshibyakujutsusan
  Zokumeito
    D12098 Zokumeito
  Sokeikakketsuto
    D07001 Sokeikakketsuto
  Soshikokito
    D09087 Soshikokito
  Daiokanzoto extract
    D06757 Daiokanzoto extract (JP19)
  Daiobushito
    D12099 Daiobushito
  Daiobotampito
    D07002 Daiobotampito
  Daikenchuto
    D07003 Daikenchuto
  Daisaikoto
    D07004 Daisaikoto extract (JP19)
  Daisaikotokyodaio
    D07005 Daisaikotokyodaio
  Daihangeto
    D09085 Daihangeto
  Daibofuto
    D07007 Daibofuto
  Takushato
    D10042 Takushato
  Chikujountanto
    D07008 Chikujountanto
  Chikuyosekkoto
    D10043 Chikuyosekkoto
  Jidabokuippo
    D07009 Jidabokuippo
  Jizusoippo
    D07010 Jizusoippo
  Jizusoippokyodaio
    D10044 Jizusoippokyodaio
  Chibakujiogan
    D10045 Chibakujiogan
  Chuoko
    D09084 Chuoko
  Chukenchuto
    D12100 Chukenchuto
  Choijokito
    D07011 Choijokito
  Chokoshiteito
    D09083 Chokoshiteito
  Chotosan
    D07012 Chotosan extract (JP19)
  Choreito
    D07014 Choreito
  Choreitogoshimotsuto
    D07015 Choreitogoshimotsuto
  Tsudosan
    D07016 Tsudosan
  Teiki-in
    D10046 Teikiin
  Tokakujokito
    D07017 Tokakujokito extract (JP19)
  Tokiinshi
    D07018 Tokiinshi
  Tokikenchuto
    D07019 Tokikenchuto
  Tokisan
    D09082 Tokisan
  Tokishigyakukagoshuyushokyoto
    D07020 Tokishigyakukagoshuyushokyoto
  Tokishigyakuto
    D09081 Tokishigyakuto
  Tokishakuyakusan
    D07021 Tokishakuyakusan extract (JP19)
  Tokishakuyakusankaogichoto
    D10047 Tokishakuyakusankaogichoto
  Tokishakuyakusannkaninjin
    D10048 Tokishakuyakusankaninjin
  Tokishakuyakusankabushi
    D07022 Tokishakuyakusankabushi
  Tokito
    D07023 Tokito
  Tokibaimokujinganryo
    D09080 Tokibaimokujinganryo
  Dokkatsukakkonto
    D09079 Dokkatsukakkonto
  Dokkatsuto
    D09078 Dokkatsuto
  Nijutsuto
    D07024 Nijutsuto
  Nichinto
    D07025 Nichinto
  Nyoshinsan
    D07026 Nyoshinsan
  Ninjinto
    D07027 Ninjinto
  Ninjinyoeito
    D07028 Ninjinyoeito
  Hainosan
    D09077 Hainosan
  Hainosankyuto
    D07029 Hainosankyuto
  Hainoto
    D09076 Hainoto
  Bakumondoto
    D07030 Bakumondoto extract (JP19)
  Hachigesan
    D10049 Hachigesan
  Hachimijiogan
    D07031 Hachimijiogan extract (JP19)
  Hachimisenkiho
    D12101 Hachimisenkiho
  Hangekobokuto
    D07032 Hangekobokuto extract (JP19)
  Hangesankyuto
    D12102 Hangesankyuto
  Hangeshashinto
    D07033 Hangeshashinto extract (JP19)
  Hangebyakujutsutemmato
    D07034 Hangebyakujutsutemmato
  Byakujutsubushito
    D12103 Byakujutsubushito
  Byakkokakeishito
    D09074 Byakkokakeishito
  Byakkokaninjinto
    D07035 Byakkokaninjinto extract (JP19)
  Byakkoto
    D09073 Byakkoto
  Fukankinshokisan
    D09072 Fukankinshokisan
  Bukuryukanto
    D09116 Bukuryukanto
  Bukuryoin
    D07036 Bukuryoin
  Bukuryoinkahange
    D09071 Bukuryoinkahange
  Bukuryoingohangekobokuto
    D07037 Bukuryoingohangekobokuto
  Bukuryokyoninkanzoto
    D12104 Bukuryokyoninkanzoto
  Bukuryoshigyakuto
    D12105 Bukuryoshigyakuto
  Bukuryotakushato
    D09053 Bukuryotakushato
  Bushikobeito
    D12106 Bushikobeito
  Bushirichuto
    D07038 Bushirichuto
  Fuhishomyakusan
    D12107 Fuhisyomyakusan
  Bunshoto
    D09049 Bunshoto
  Heiisan
    D07039 Heiisan
  Boiogito
    D07040 Boiogito extract (JP19)
  Boibukuryoto
    D09048 Boibukuryoto
  Bofutsushosan
    D07041 Bofutsushosan extract (JP19)
  Hokikenchuto
    D09046 Hokikenchuto
  Hochuekkito extract
    D06789 Hochuekkito extract (JP19)
  Hohaito
    D09044 Hohaito
  Hoyokangoto
    D10499 Hoyokangoto
  Hontonto (Kinkiyoryaku)
    D12108 Hontonto-Kinkyoryaku
  Hontonto (Chugoho)
    D12109 Hontonto-Chugoho
  Maoto
    D07042 Maoto extract (JP19)
  Maobushisaishinto
    D07043 Maobushisaishinto
  Makyokansekito
    D07044 Makyokansekito
  Makyoyokukanto
    D07045 Makyoyokukanto
  Mashiningan
    D07046 Mashiningan extract (JP19)
  Mibakujiogan
    D10050 Mibakujiogan
  Meiroin
    D10051 Meiroin
  Mokuboito
    D07047 Mokuboito
  Yohakusan
    D09043 Yohakusan
  Yokuininto
    D07048 Yokuininto
  Yokuibushihaishosan
    D12110 Yokuibushihaishosan
  Yokukansan
    D07049 Yokukansan extract (JP19)
  Yokukansankashakuyakuoren
    D10052 Yokukansankashakuyakuoren
  Yokukansankachimpihange
    D07050 Yokukansankachimpihange extract (JP19)
  Rikkunshito
    D07051 Rikkunshito extract (JP19)
  Rikkosan
    D07052 Rikkosan
  Ryutanshakanto
    D07053 Ryutanshakanto
  Ryokankyomishingeninto
    D07054 Ryokankyomishingeninto
  Ryokyojutsukanto
    D07055 Ryokyojutsukanto
  Ryokeikansoto
    D09040 Ryokeikansoto
  Ryokeijutsukanto extract
    D06802 Ryokeijutsukanto extract (JP19)
  Ryokeimikanto
    D12111 Ryokeimikanto
  Reitakutsukito
    D12112 Reitakutsukito
  Reitakutsukitokashin'i
    D12113 Reitakutsukitokashin'i
  Renjuin
    D10053 Renjuin
  Rokumigan
    D07056 Rokumigan
Not used for human
  Insecticides
    C10994 Hydramethylnon
    C14328 1,2-Dichlorobenzene
    C14442 Fenitrothion
    C17532 Metoxadiazone
    D01511 d.d-T-Cyphenothrin (JAN)
    D00805 Metrifonate (USP/INN)
    D02379 Diethyltoluamide (USP/INN)
    D01889 Imiprothrin (JAN)
    D03791 Dichlorvos (USAN/INN)
    D05443 Permethrin (USAN/INN)
    D05659 Pyrethrum extract (USP)
    D06295 Amidoflumet (JAN)
    D08442 Propoxur (BAN)
    D08455 Pyriproxyfen
    D11526 Broflanilide (JAN)
  Disinfectants
    D01494 Paraformaldehyde (JP19)
    D01727 Chlorinated lime (JP19)
    D03474 Ethylene oxide
  Vitro diagnostics listed below
    ------ Glucose kit (OTC)
      D10011 Glucose oxidase (USAN)
      C05785 Peroxidase
      C14443 o-Tlidine
    ------ Urine protein kit (OTC)
      C20588 Tetrabromophenol blue
    ------ Anti-hCG antibody (OTC)

Third-class OTC drugs:
Inorganic and organic chemicals
  Zinc oxide starch powder
    D04797 Zinc oxide starch powder (JP19)
  Zinc oxide
    D01170 Zinc oxide (JP19/USP)
  Acrinol hydrate
    D01248 Acrinol hydrate (JP19)
  Acriflavine
    C11273 Acriflavine
  Acidophilus
  Ascorbic acid
    D00018 Ascorbic acid (JP19/USP/INN)
    D02293 Calcium ascorbate (USP)
    D05853 Sodium ascorbate (USP/INN)
    D07575 Ascorbic acid calcium salt
  L-Aspartic acid
    D00013 Aspartic acid (USP/INN)
    D01598 Calcium L-aspartate hydrate (JAN)
    D02026 Magnesium L-aspartate (JAN)
    D04948 Potassium L-aspartate (JAN)
  Aspergillus oryzae NK
  Aspergillus oryzae fat digestive enzyme
    D08705 Digestive enzyme derived from aspergillus
  Azulene
    D09768 Azulene (JAN)
  Sodium gualenate hydrate
    D02706 Sodium gualenate hydrate (JAN)
  Ethyl aminobenzoate
    D00552 Benzocaine (USP/INN)
  Aminoethylsulfonic acid; Taurine
    D00047 Taurine (JP19/USP/INN)
  Epsilon-Aminocaproic acid
    D00160 Aminocaproic acid (USP/INN)
  Amylase
    D02831 alpha Amylase (USAN)
  Amylolisin; Bacillus subtilis amylose digestive enzyme
  L-Alanine
    C01401 Alanine
    D00012 Alanine (USP)
  Allantoin
    D00121 Allantoin (JAN/USP)
  Alimemazine
    D07125 Alimemazine (INN)
    D02245 Trimeprazine tartrate (USP)
  L-Arginine
    C02385 Amino acid(Arg-)
    D01126 Arginine hydrochloride (USP)
    D02982 Arginine (USP/INN)
    D06483 Arginine hydrochloride
  Alkyldiaminoethylglycine hydrochloride
    D04734 Alkyldiaminoethylglycine hydrochloride (JAN)
  Alkylpolyaminoethylglycine hydrochloride
    D04745 Alkylpolyaminoethylglycine hydrochloride (JAN)
  Alcloxa
    D02708 Alcloxa (JAN/USAN/INN)
  Algae colloid
  Aldioxa
    D02033 Aldioxa (JP19/USAN/INN)
  Aloin
    C10305 Barbaloin
  Benzoic acid
    D00038 Benzoic acid (JP19/USP)
  Caffeine and sodium benzoate
    D02409 Caffeine and sodium benzoate (JP19)
  Ammonia solution, strong
    D02916 Ammonia solution, strong (NF)
  Foeniculated ammonia spirit
    D04329 Foeniculated ammonia spirit (JP19)
  Sulfur
    D00024 Sulfur, precipitated (USP)
  Ichthammol
    D04493 Ichthammol (JP19/USP)
  Isothipendyl
    D08091 Isothipendyl (INN)
    D01143 Isothipendyl hydrochloride (JAN)
  Isopropanol
    D00137 Isopropyl alcohol (USP)
  L-Isoleucine
    D00065 Isoleucine (USP)
  Inositol
    D08079 Inositol (NF)
  Inositol hexanicotinate
    D01813 Inositol niacinate (USAN)
  Ursodeoxycholic acid
    D00734 Ursodiol (USP)
  Undecylenic acid
    D02159 Undecylenic acid (JAN/USP)
    D01124 Zinc undecylenate (JAN/USP)
  Ethanol
    D06542 Ethanol (JP19)
    D00068 Alcohol (USP)
    D04855 Ethanol for disinfection (JP19)
  Ergocalciferol
    D00187 Ergocalciferol (JP19/USP)
    D00188 Cholecalciferol (JP19/USP)
  Zinc chloride
    D02058 Zinc chloride (JP19/USP)
  Ammonium chloride
    D01139 Ammonium chloride (JAN/USP)
  Potassium chloride
    D02060 Potassium chloride (JP19/USP)
  Calcium chloride
    C08130 Calcium chloride anhydrous
    D02256 Calcium chloride (USP)
  Sodium chloride
    D02056 Sodium chloride (JP19/USP)
  Eugenol
    D04117 Eugenol (USP)
  Oxycholanic acid
  Oxo amidine
  Oxo resin
  Octotiamine
    D01184 Octotiamine (JAN/INN)
  Alkylpolyaminoethylglycine - polyoxyethylenealkylphenyl ether mixt
    D08713 Alkylpolyaminoethylglycine hydrochloride and polyoxyethylenealkylphenyl ether
  2-omega-[5'-bromopyridyl-(2')-amino]-vinyl-6-methylpyridine iodine isoamylate
  2-omega-[5'-bromopyridyl-(2')-amino]-vinyl-6-methylpyridine iodine etylate
  gamma Oryzanol
    D01221 gamma Oryzanol (JAN)
  Olipase
  Orotic acid
    D00055 Orotic acid (JAN)
  Oxydol
    D00008 Hydrogen peroxide (USP)
  Gastric mucin
  Anhydrous caffeine
    D00528 Caffeine (USP)
    D01453 Caffeine hydrate (JP19)
    D07603 Caffeine citrate (USP)
  Capsaicin
    D00250 Capsaicin (JAN/USP)
  Galactose
    D04291 Galactose (NF)
  Calamine
    D03284 Calamine (JAN/USP)
  Potash soap
    D04810 Potash soap (JP19)
  Carnitine
    C00487 Carnitine
    D02176 Levocarnitine (JAN/USP/INN)
    D03273 Carnitine chloride (JAN)
  Carbazochrome
    D01864 Carbazochrome (JAN/INN)
  Carpronium chloride
    D01175 Carpronium chloride (JAN/INN)
    D09752 Carpronium chloride hydrate (JAN)
  Carmellose
    D07622 Carmellose (JP19/NF/INN)
    D01544 Carboxymethylcellulose sodium (USP)
    D03400 Carmellose calcium (JP19)
  Dried yeast
    D04380 Dried yeast (JP19)
  dl-Camphor
    D00098 Camphor (USP)
  Absorptive ointment
    D05354 Absorptive cream (JP19)
  1,4-Dimethyl-7-isopropylazulene
    D01037 1,4-Dimethyl-7-isopropylazulene (JAN)
  Sodium gualenate
    D02075 Sodium gualenate (INN)
    D02706 Sodium gualenate hydrate (JAN)
  Guaifenesin
    D00337 Guaifenesin (JP19/USP/INN)
  Anhydrous citric acid
    D00037 Citric acid, anhydrous (USP)
    D00933 Calcium citrate (USP)
    D01222 Citric acid monohydrate (USP)
    D01781 Sodium citrate hydrate (JP19)
    D05855 Sodium citrate (USP)
  Choline dihydrogen citrate
    D07691 Choline hydrogencitrate
  Glycine
    D00011 Glycine (JP19/USP)
  Glycerin
    D00028 Glycerin (JP19/USP)
  Glycerin and potash solution
    D04809 Glycerin and potash solution (JP19)
  Calcium glycerophosphate
    C00093 sn-Glycerol 3-phosphate
    D01488 Calcium glycerophosphate (JAN)
  Glycyrrhizin
    D00157 Glycyrrhizin (JAN)
  Glycyrrhizin
    D02028 Diammonium glycyrrhizinate (JAN)
    D02264 Dipotassium glycyrrhizinate (JAN)
    D04987 Monoammonium glycyrrhizinate (JAN)
  Glycyrrhetinic acid
    D00156 Glycyrrhetinic acid (JAN)
  Cryptocyanine O.A. complex
  Glucuronolactone
    D01800 Glucuronolactone (JAN)
  Sodium glucuronate hydrate
    C00191 D-Glucuronate
    C13085 Sodium glucuronate
    D01625 Sodium glucuronate hydrate (JAN)
  Glucuronamide
    D01791 Glucuronamide (JAN/INN)
  Calcium gluconate
    C00257 D-Gluconic acid
    D00935 Calcium gluconate (USP)
    D05463 Calcium gluconate hydrate (JP19)
    D05862 Sodium gluconate (USP)
  L-Glutamine
    D00015 Glutamine (USP)
  Glutamic acid
    D04341 Glutamic acid (USAN)
    D00007 Glutamic acid (USP)
    D02280 Sodium L-glutamate hydrate (JAN)
  Crocetin
    C08588 Crocetin
  Crotamiton
    D01381 Crotamiton (JAN/USP/INN)
  Chlorohydroxy alminum
  Chlorphenamine
    D07398 Chlorphenamine (INN)
    D00665 Chlorpheniramine maleate (JP19/USP)
    D00668 Dexchlorpheniramine maleate (USP)
  Chlorophyllin
  Chlorobutanol
    D01942 Chlorobutanol (JP19/NF/INN)
  Synthetic aluminum silicate
    D03236 Synthetic aluminum silicate (JP19)
    D03237 Natural aluminum silicate (JP19)
  Magnesium silicate
    D04839 Magnesium silicate (JP19/NF)
  Gefarnate
    D01529 Gefarnate (JP19/INN)
  Cholic acid
    C00695 Cholic acid
  Choline
    C00114 Choline
  Choline orotate
    D07692 Choline orotate
  Collodion
    D06441 Collodion (USP)
  Streptococcus faecalis
  Conzym
  Chondroitin sulfate A
    D00080 Chondroitin sulfate A (JAN)
    D04078 Chondroitin sulfate sodium (JAN)
  Acetic acid
    D00010 Acetic acid, glacial (USP)
  Aluminum acetate
    D02843 Aluminum acetate (USP)
  Sacrophyl
  Ethylene glycol salicylate
  Glycol salicylate
    D01557 Glycol salicylate (JAN)
  Phenyl salicylate (external use only)
    C14163 Phenyl salicylate
  Methyl salicylate
    D01087 Methyl salicylate (JP19/NF)
  Monoglycol salicylate
  Zinc oxide
    D01170 Zinc oxide (JP19/USP)
  Magnesium oxide
    D01167 Magnesium oxide (JP19/USP)
  Sancron
  Samprose; Rhizopus chinensis digestive enzyme
  Diastase
    D03329 Diastase (JP19)
  Diasmin
    D02831 alpha Amylase (USAN)
  Cyanocobalamin
    D00166 Cyanocobalamin (JP19/USP/INN)
    D00191 Vitamin B12
    D01027 Hydroxocobalamin (JAN/USP/INN)
    D04929 Hydroxocobalamin hydrochloride (JAN)
  Diisopropylamine dichloroacetate
    D01816 Diisopropylamine dichloroacetate (JAN)
  Cycotiamine hydrochloride
    D01457 Cycotiamine hydrochloride (JAN)
  Bismuth subnitrate
    D01642 Bismuth subnitrate (JP19/USP)
  Cystine
    D03636 Cystine (USAN/INN)
  L-Cysteine
    D00026 L-Cysteine (JP19)
    D02326 Cysteine hydrochloride (USP)
  Dicethiamine
    D03292 Cetotiamine hydrochloride hydrate (JP19)
  Diphenylimidazole
    D02067 Diphenylimidazole (JAN)
  Diphenylpyraline
    D07862 Diphenylpyraline (INN)
    D01627 Diphenylpyraline teoclate (JAN)
    D01172 Diphenylpyraline hydrochloride (JAN)
  Diphenhydramine
    D00300 Diphenhydramine (JP19/INN)
    D00669 Diphenhydramine hydrochloride (JP19/USP)
    D02419 Diphenhydramine salicylate (JAN)
    D03360 Diphenhydramine laurylsulfate (JAN)
  Dibenzoyl thiamine
    D09200 Bentiamine (INN)
  Bismuth subgallate
    D01398 Bismuth subgallate (JP19/USP)
  Dimeticone
    D01540 Dimeticone (JAN/INN)
  Dimethylaminoethyl salicylate
  1,4-Dimethyl-7-isopropylazulene
    D01037 1,4-Dimethyl-7-isopropylazulene (JAN)
  Dimethylpolysiloxane
  Dimemorfan
    D07848 Dimemorfan (INN)
    D01506 Dimemorfan phosphate (JP19)
  Potassium hydrogen tartrate
    D01561 Potassium bitartrate (USP)
  Potassium nitrate
    D02051 Potassium nitrate (JAN/USP)
  Hydrophilic ointment
    D05237 Ointment, hydrophilic (USP)
  Calcium hydroxide
    D01083 Calcium hydroxide (JP19/USP)
  Magnesium hydroxide
    D00731 Magnesium hydroxide (JAN/USP)
  Pancreatic digestive enzyme
  Stearic acid
    D00119 Stearic acid (JP19/NF)
    D02189 Magnesium stearate (JP19/NF)
  Cetylpyridinium
    D07666 Cetylpyridinium (DCF)
    D01062 Cetylpyridinium chloride (USP)
  Camphor soap
  Cetraxate
    D07663 Cetraxate (INN)
    D02266 Cetraxate hydrochloride (JP19/USAN)
  Cepharanthine
    D01035 Cepharanthine (JAN)
  Semi-alkaline proteinase
    D08751 Semi-alkaline proteinase
  Gelatin
    D00115 Gelatin (JP19/NF)
  Serrapeptase
    D03356 Serrapeptase (JAN)
  Cellulase
    D03434 Cellulase (USAN)
  Cellulocin
  Cellulose
    D00093 Microcrystalline cellulose (JP19)
  Soysterol
    D04269 Soysterol (JAN)
  D-Sorbitol
    D00096 Sorbitol solution (USP)
  Soysterol
    D04269 Soysterol (JAN)
  Salivary glands hormone
    D04440 Salivary glands hormone
  Takadiastase
    D08705 Digestive enzyme derived from aspergillus
  Talc
    D01084 Talc (JP19/USP)
  Precipitated calcium carbonate
    D00932 Calcium carbonate (USP)
  Sodium bicarbonate
    D01203 Sodium bicarbonate (JP19/USP)
  Sodium carbonate
    D05283 Dried sodium carbonate (JP19)
  Magnesium carbonate
    D01446 Magnesium carbonate (JP19/USP)
  Simple ointment
    D05287 Simple ointment (JP19)
  Tannic acid
    D01959 Tannic acid (JP19/USP)
  Thiamine
    D08580 Thiamine (INN)
    D03277 Thiamine mononitrate (USP)
  Thiamine disulfide
    D03299 Thiamine disulfide (JAN)
  Thiamine dicetylsulfate
  Thianthol
    D05288 Thianthol (JP19)
  Thioctic acid
    D00086 Thioctic acid (JAN)
  Thioctic acid amide
    D00048 Thioctic acid amide (JAN)
  Thymol
    D01039 Thymol (JP19/NF)
  Zinc oxide oil
    D04798 Zinc oxide oil (JP19)
  Dequalinium chloride
    D01575 Dequalinium chloride (JAN/INN)
  Dehydrocholic acid
    D01693 Dehydrocholic acid (JP19/USP/INN)
  Sodium dehydroacetate
    D05856 Sodium dehydroacetate (NF)
  Starch
    D06507 Starch
  Amylolytic bacillus
  Copper chlorophyllin
    D03638 Chlorophyllin copper complex (USAN)
